tlcd3ba (ZFIN:ZDB-GENE-030131-2046)
GO-CAM causal activity model. Organism: Danio rerio.

Annotated activities:
- tlcd3ba acts causally upstream of or within eye development [PMID 22566537]
- tlcd3ba acts causally upstream of or within brain development [PMID 22566537]
- tlcd3ba acts causally upstream of or within lipid homeostasis [PMID 28934389]
- tlcd3ba acts causally upstream of or within central nervous system projection neuron axonogenesis [PMID 22566537]
- tlcd3ba acts causally upstream of or within multicellular organism growth [PMID 28934389]